akaeolide biosynthetic gene cluster from Streptomyces sp. NBRC 109706 (MIBiG BGC0001199)

Organism: Streptomyces sp. NBRC 109706 (NCBI taxon 1550035)
Biosynthetic class: PKS
Locus: BBOM01000011.1, positions 619196-682595
Annotation: completeness unknown, quality questionable.

Compounds
akaeolide: C22H32O6, 392.2199 Da; SMILES CCC[C@@H]1[C@H]2CC(=O)/C(=C/[C@H]([C@H]3[C@H](C[C@@](O3)(CC[C@H](C1=O)C(=O)O2)C)C)O)/C; bioactivity: antibacterial, cytotoxic; database ids pubchem:72793366

Genes, in cluster order
ctg1_orf512 (413 aa, + strand)
ctg1_orf513 (242 aa, + strand)
ctg1_orf514 (315 aa, + strand)
ctg1_orf515 (248 aa, + strand). predicted role: biosynthetic, additional; domain order Thioesterase
ctg1_orf516 (28 aa, + strand)
ctg1_orf517 (164 aa, + strand)
ctg1_orf518 (532 aa, + strand). predicted role: biosynthetic, additional
ctg1_orf519 (857 aa, + strand)
ctg1_orf520 (379 aa, + strand)
ctg1_orf521 (4917 aa, + strand). predicted role: biosynthetic; domain order PKS_KS(Hybrid-KS) - PKS_AT - PKS_PP - PKS_KS(Modular-KS) - PKS_AT - PKS_DH - PKS_KR - PKS_PP - PKS_KS(Modular-KS) - PKS_AT - PKS_DH - PKS_ER - PKS_KR - ACP - PKS_Docking_Cterm
ctg1_orf522 (3601 aa, + strand). predicted role: biosynthetic; domain order PKS_Docking_Nterm - PKS_KS(Modular-KS) - PKS_AT - PKS_DH - PKS_KR - ACP - PKS_KS(Modular-KS) - PKS_AT - PKS_DH - PKS_KR - ACP - PKS_Docking_Cterm
ctg1_orf523 (2901 aa, + strand). predicted role: biosynthetic; domain order PKS_Docking_Nterm - PKS_KS(Modular-KS) - PKS_AT - PKS_PP - PKS_KS(Modular-KS) - PKS_AT - PKS_DH - PKS_KR - ACP - PKS_Docking_Cterm
ctg1_orf524 (1322 aa, + strand). predicted role: biosynthetic; domain order PKS_KS(Modular-KS) - PKS_AT - PKS_PP - Thioesterase
ctg1_orf525 (398 aa, + strand). predicted role: biosynthetic, additional; domains p450
ctg1_orf526 (115 aa, + strand)
ctg1_orf527 (78 aa, + strand)
ctg1_orf528 (402 aa, + strand). predicted role: biosynthetic, additional; domains p450
ctg1_orf529 (229 aa, + strand). predicted role: other
ctg1_orf530 (498 aa, + strand). predicted role: transport
ctg1_orf531 (217 aa, + strand)
ctg1_orf532 (109 aa, + strand). predicted role: regulatory
ctg1_orf533 (457 aa, + strand). predicted role: biosynthetic, additional; domain order PKS_ER
ctg1_orf534 (340 aa, + strand). predicted role: biosynthetic, additional; domains fabH
ctg1_orf535 (286 aa, + strand). predicted role: biosynthetic, additional
ctg1_orf536 (339 aa, + strand). predicted role: biosynthetic, additional; domain order PKS_ER

References: PMID 25603349